One subsystem of Yilmaz2016 - Genome scale metabolic model - Caenorhabditis elegans (iCEL1273) (BioModels MODEL1604210000), a genome-scale metabolic model of Caenorhabditis elegans: 1 reaction and 20 genes.

1. Glycerone phosphate phosphohydrolase
   Dihydroxyacetone phosphate + H2O -> Dihydroxyacetone + Phosphate  (cytosol)
   Genes: Y105C5B.3 or ((F26C11.1 or ZK792.1 or pho-10 or pho-11) or (pho-14 or pho-5 or pho-8) or Y94H6A.7 or F02E9.7) or (C27A2.12 or acp-2 or acp-3 or acp-7 or pho-1 or pho-12 or pho-4 or pho-6 or pho-7 or pho-9)

Genes: Y105C5B.3, F26C11.1, ZK792.1, pho-10, pho-11, pho-14, pho-5, pho-8, Y94H6A.7, F02E9.7, C27A2.12, acp-2, acp-3, acp-7, pho-1, pho-12, pho-4, pho-6, pho-7, pho-9

Subsystem: Glycerolipid metabolism (indirect)